Pathway: peptidyl-diphthamide biosynthesis
Organism: Schizosaccharomyces pombe (strain 972 / ATCC 24843) (Fission yeast)

Class: Protein modification

Member: NADH-cytochrome b5 reductase 1, gene cbr1, UniProt O74557, EC 1.6.2.2
  2 Fe(III)-[cytochrome b5] + NADH = 2 Fe(II)-[cytochrome b5] + NAD(+) + H(+) [RHEA:46680]
  2 Fe(3+)-[Dph3] + NADH => 2 Fe(2+)-[Dph3] + NAD(+) + H(+) [RHEA:71231]
  Cofactors: FAD
  Location: Mitochondrion outer membrane; Multi-pass membrane protein
  Evidence for the pathway: by similarity
Member: 2-(3-amino-3-carboxypropyl)histidine synthase subunit 1, gene dph1, UniProt O59713, EC 2.5.1.108
  L-histidyl-[translation elongation factor 2] + S-adenosyl-L-methionine = 2-[(3S)-amino-3-carboxypropyl]-L-histidyl-[translation elongation factor 2] + S-methyl-5'-thioadenosine + H(+) [RHEA:36783]
  Cofactors: [4Fe-4S] cluster
  Location: Cytoplasm
  Evidence for the pathway: by similarity
Member: 2-(3-amino-3-carboxypropyl)histidine synthase subunit 2, gene dph2, UniProt Q10206
  Cofactors: [4Fe-4S] cluster
  Location: Cytoplasm
  Function: Required for the first step of diphthamide biosynthesis, a post-translational modification of histidine which occurs in elongation factor 2. Dph1 and dph2 transfer a 3-amino-3-carboxypropyl (ACP) group from S-adenosyl-L-methionine (SAM) to a histidine residue, the reaction is assisted by a reduction system comprising dph3 and a NADH-dependent reductase, predominantly cbr1 (By similarity). Facilitates the reduction of the catalytic iron-sulfur cluster found in the dph1 subunit (By similarity).
  Evidence for the pathway: by similarity
Member: Diphthamide biosynthesis protein 3, gene dph3, UniProt Q9UT33
  [3Fe-4S](1+)-[protein] + Fe(2+)-[Dph3] = [3Fe-4S](0)-[protein] + Fe(3+)-[Dph3] [RHEA:71235]
  2 [3Fe-4S](0)-[protein] + 2 Fe(2+)-[Dph3] + NADH = 2 [4Fe-4S](1+)-[protein] + 2 [Dph3] + NAD(+) + H(+) [RHEA:71239]
  Cofactors: Fe(2+)
  Location: Cytoplasm. Nucleus
  Evidence for the pathway: by similarity
Member: Diphthamide biosynthesis protein 4, gene dph4, UniProt Q9UUG3
  Location: Cytoplasm. Nucleus
  Function: Required for the first step of diphthamide biosynthesis, the transfer of 3-amino-3-carboxypropyl from S-adenosyl-L-methionine to a histidine residue. Diphthamide is a post-translational modification of histidine which occurs in elongation factor 2 (By similarity).
Member: Diphthine methyl ester synthase, gene dph5, UniProt O74898, EC 2.1.1.314
  2-[(3S)-amino-3-carboxypropyl]-L-histidyl-[translation elongation factor 2] + 4 S-adenosyl-L-methionine = diphthine methyl ester-[translation elongation factor 2] + 4 S-adenosyl-L-homocysteine + 3 H(+) [RHEA:42652]
  Location: Cytoplasm
Member: Diphthine--ammonia ligase, gene mug71, UniProt Q9USQ7, EC 6.3.1.14
  diphthine-[translation elongation factor 2] + NH4(+) + ATP = diphthamide-[translation elongation factor 2] + AMP + diphosphate + H(+) [RHEA:19753]
  Location: Cytoplasm. Nucleus
  Function: Amidase that catalyzes the last step of diphthamide biosynthesis using ammonium and ATP. Diphthamide biosynthesis consists in the conversion of an L-histidine residue in the translation elongation factor eEF-2 (eft201 or eft202) to diphthamide (By similarity). Has a role in meiosis.
Member: Diphthine methyltransferase, gene rrt2, UniProt O74865, EC 3.1.1.97
  diphthine methyl ester-[translation elongation factor 2] + H2O = diphthine-[translation elongation factor 2] + methanol + H(+) [RHEA:42656]
  Location: Cytoplasm. Nucleus
  Function: Catalyzes the demethylation of diphthine methyl ester to form diphthine, an intermediate in diphthamide biosynthesis, a post-translational modification of histidine which occurs in translation elongation factor 2 (eft201 and eft202).
